Pathway figure: Mitochondrial Metabolism, Redox, and Calcium Homeostasis in Pulmonary Arterial Hypertension
Paper: Mitochondrial Metabolism, Redox, and Calcium Homeostasis in Pulmonary Arterial Hypertension. Shuxin Liang, et al. Biomedicines. 2022 Feb;10(2):341. PMC8961787, F1
Text mining of the figure suggests these Homo sapiens genes: G6PD, LDHA, ACAT2, ACAT1, CD36, ACSL1, SLC1A5, SLC7A5, ACACA

Caption: Alterations of mitochondrial metabolic pathways and therapeutic targets for PAH treatment. Under normal conditions, glucose is converted to pyruvate via glycolysis. Pyruvate enters the mitochondria, where it is oxidized in the TCA cycle to generate ATP. In PAH, pyruvate is utilized for lactate production. The production of lactate in the presence of oxygen is known as “aerobic glycolysis” or the Warburg effect. In aerobic glycolysis, excess glucose uptake is diverted through PPP. Glutamine is another fuel source, which enters the mitochondria to replenish TCA intermediates and mobilize cellular energy, carbon, and nitrogen. FAs are the main energy source in the healthy adult heart. FA synthesis is started with the formation of malonyl-CoA by carboxylation of acetyl-CoA. Increased FAO inhibits glucose oxidation. HIF activates the transcription of genes encoding metabolic enzymes that mediate the glycolytic pathway. Red indicates increase, and blue indicates reduction. Abbreviations: ACACA, acetyl-CoA carboxylase; ACAT, acetyl-CoA acetyltransferase; Acetyl-CoA, acetyl coenzyme A; ACSL1, fatty acetyl-CoA L1; Acyl-CoA, acyl-coenzyme A; α-KG, α-ketoglutarate; CPT1, carnitine palmitoyltransferase 1; ENOL, enolase; Fructose-6P, fructose 6-phosphate; Glucose-6P, glucose-6-phosphate; G6PD, glucose-6-phosphate dehydrogenase; GLUT, glucose transporter; HIF, hypoxia-inducible factor; HK, hexokinase; LDHA, lactate dehydrogenase A; MCD, malonyl-CoA decarboxylase; MPC, mitochondrial pyruvate carrier; NADPH, reduced nicotinamide adenine dinucleotide phosphate; OAA, oxaloacetate; 6-P-gluconolactone, 6-phosphate-gluconolactone; PAH, pulmonary arterial hypertension; PDK, pyruvate dehydrogenase kinase; PEP, phosphoenolpyruvate; PFKFB, 6-phosphofructo-2-kinase/fructose-2,6-biphosphatase; PKM, pyruvate kinase M; PPP: pentose phosphate pathway; SLC1A5, solute carrier family 1 member 5; SLC7A5, solute carrier family 7 member 5; SucCoA, succinyl-coenzyme A; TCA, tricarboxylic acid.
